wnt10b (ZFIN:ZDB-GENE-980526-524)
Organism: Danio rerio
Type: Gene Ontology causal activity model

Annotated activities:
- wnt10b acts causally upstream of or within midbrain-hindbrain boundary development [genetic interaction: PMID 12591239]